Type: complex
Organism: Homo sapiens

Targets:
- [this complex] up-regulates Excitatory_synaptic_transmission (phenotype) (indirect). PMID 24564659
- [this complex] up-regulates the activity of CAMK2A by binding. PMID 11052931
- [this complex] up-regulates the activity of DLG4 by binding. PMID 11052931
- [this complex] up-regulates the quantity of CTTN by relocalization. PMID 14684878
- [this complex] up-regulates the quantity of calcium(2+) (small molecule) by relocalization. PMID 30037851

Regulator: NMDA receptor_2C
Identifier: SIGNOR-C349
Members: GRIN1, GRIN2C